microRNA: hsa-miR-3074-3p
Species: Homo sapiens
Database: miRTarBase
Content: experimentally tested microRNA to target interactions; genes are those of the organism named

Repressed targets with strong evidence (1):
- CAV1 (caveolin 1): Luciferase reporter assay, Immunofluorescence, qRT-PCR; PMID 32438970

Weak evidence from HITS-CLIP, PMID 19536157 (1):
IQGAP1

Weak evidence from HITS-CLIP, PMID 21572407 (1):
CLEC12A

Weak evidence from HITS-CLIP, PMID 23313552 (1):
- NECAB1 (N-terminal EF-hand calcium binding protein 1)

Weak evidence from HITS-CLIP, PMID 23824327 (10):
ACTR2 ANKRD28 ITK KCNMB4 PAK3 QNG1 RALGAPA1 RNF168 TLCD4 USF3

Weak evidence from PAR-CLIP, PMID 20371350 (5):
DESI1, TMEM170B, CREBRF, AFF1, NUFIP2

Weak evidence from PAR-CLIP, PMID 21572407 (14):
PELP1, NPTN, RAD23B, CLN8, LIPA, CCDC127, HIGD1A, HSPA4L, ATP11C, MAFK, RPL37, HIF1A, ZNF460, SOCS7

Weak evidence from PAR-CLIP, PMID 22012620 (5):
- PIGM (phosphatidylinositol glycan anchor biosynthesis class M)
- QSER1 (glutamine and serine rich 1)
- SUMO1 (small ubiquitin like modifier 1)
- TWF1 (twinfilin actin binding protein 1)
- VXN (vexin)

Weak evidence from PAR-CLIP, PMID 22100165 (1):
PAPSS2

Weak evidence from PAR-CLIP, PMID 23446348 (14):
- CENPQ (centromere protein Q)
- DEK (DEK proto-oncogene)
- FOCAD (focadhesin)
- KYNU (kynureninase)
- LMLN (leishmanolysin like peptidase)
- LTAP1 (lipid transport auxiliary protein 1)
- MSANTD4 (Myb/SANT DNA binding domain containing 4 with coiled-coils)
- MYADM (myeloid associated differentiation marker)
- NAA40 (N-alpha-acetyltransferase 40, NatD catalytic subunit)
- PER1 (period circadian regulator 1)
- PLEKHA6 (pleckstrin homology domain containing A6)
- PPIL1 (peptidylprolyl isomerase like 1)
- PTP4A2 (protein tyrosine phosphatase 4A2)
- SHOX2 (SHOX homeobox 2)

Weak evidence from PAR-CLIP, PMID 23592263 (7):
- LYPLAL1 (lysophospholipase like 1)
- MDM4 (MDM4 regulator of p53)
- UBN2 (ubinuclein 2)
- LIMA1 (LIM domain and actin binding 1)
- FHIP2A (FHF complex subunit HOOK interacting protein 2A)
- MTCH1 (mitochondrial carrier 1)
- FOXN2 (forkhead box N2)
